Organism: Homo sapiens
Category: Metabolite Pathway / Drug Action

## Compounds and other labels in the diagram
Terbinafine

Pathway: Terbinafine Drug Metabolism Action Pathway (SMP0143294, PW144962)